tributyltin
Macaca mulatta, Comparative Toxicogenomics Database, MeSH C011559

Tributyltin results in decreased expression of mRNA:
- AADAT, ABCB11, ABHD6, ACE2, ACTG2, ADAM18, ADAMTS1, ADAMTS6, ADGRF1, ADORA2A, ADORA2B, ADRA1B, AFG2B, AIM2, AKAP12, ANO1, AOX1, APLF, APOBEC3C, APOBEC3G, APOBEC3H, APOL2, ARHGAP28, ARK2N, ARL5B, ASS1, ATF7IP2, BAD, BAMBI, BATF2, BCHE, BEX4, BIRC3, BLZF1, BPGM, BST2, BTG1, C1ORF116, C1ORF21, C21ORF91, C3AR1, C6ORF141, CADM1, CAMK2D, CARD16, CARD19, CASP4, CAV1, CCND1, CD274, CD44, CDC42EP1, CDC42EP2, CDC42EP3, CDH13, CDK17, CEACAM6, CEMIP, CFAP58, CGRRF1, CHCHD1, CHN2, CHST11, CIMAP1B, CKB, CLDN1, CMKLR2, CMPK2, COL27A1, COL5A1, COTL1, COX16, COXFA4L3, CPEB3, CPNE8, CPVL, CRACR2B, CST3, CST6, CSTA, CTNNAL1, CTSS, CXCL10, CXCL11, CXCL2, CYLD, CYP2S1, CYP3A5, DAPK1, DDIT3, DDX60, DDX60L, DEF6, DHRS2, DHRS9, DHTKD1, DKK1, DNPEP, DRAM1, DTX3L, DUSP5, DUSP6, DUSP7, DUSP8, EAF2, EDN1, EGLN3, EHD4, EIF2AK3, EMP3, ENDOD1, ENDOU, EPB41L2, EPGN, EPSTI1, ETS2, F3, FAM135A, FBLIM1, FBLN2, FBN2, FCGR2B, FJX1, FLRT2, FNDC11, FUT1, GABRQ, GAS6, GBP1, GBP2, GBP3, GCA, GCH1, GCNT4, GDF15, GDNF, GFOD1, GJB3, GJB5, GLRX, GM2A, GPC1, GPR155, GPRC5B, GRHL3, GYG2, H2AC21, H2AC25, H2BC18, H2BC26 (PMID 29505797)
- HAND1, HELZ2, HERC5, HES2, HIGD1A, HIRA, HLA-F, HOPX, HOXA1, HSD17B11, HSPE1, HTR2C, IFI16, IFI27, IFI35, IFI44, IFI44L, IFI6, IFIH1, IFIT1B, IFIT2, IFIT3, IFIT5, IFITM1, IFNL1, IGF2, IGF2BP2, IGFBP7, IL13RA2, IL18BP, IL1RL1, IL6, INA, INHBA, IRF7, ISG15, ISG20, ITGA11, KCNH5, KCNN4, KLF7, KRT16, KRT17, KRT24, KYNU, LACTB, LAYN, LCN2, LGALS3BP, LIPG, LPCAT2, LPIN1, LPIN2, LRPAP1, LRRN4, LUC7L, LURAP1L, LVRN, MAGEA4, MALL, MAOA, MAP1B, MAP3K8, MARCKS, MARCKSL1, MDK, MLKL, MLLT6, MMP1, MMP19, MMP2, MOB4, MPC1, MTUS2, MX2, NAT16, NCOA7, NFATC2, NFATC2IP, NGF, NOL4L, NOL7, NSG1, NSUN6, NT5C3A, NXT2, OAF, OAS1, OAS2, OAS3, OASL, ODAPH, OLR1, PARP12, PARP14, PARP9, PCDH7, PCGF5, PCK2, PDCD1LG2, PDGFB, PEG10, PLA2G10, PLA2G4C, PLAAT2, PLAC9, PLIN2, PLPP4, PLS3, PLXNA2, PMAIP1, POGLUT2, POLK, POT1, PPIF, PPP1R1C, PPP1R3D, PRDX2, PRKAR2B, PRR9, PRSS23, PSAT1, PSMB10, PSMB9, PSTPIP2, PTER, PTGER4, PTPRR, RAB11FIP5, RAB27B, RAB8B, RASGRF2, RASGRP1, RBM11, RBM41, RCAN1, RELB, RFTN2, RGCC, RGL3, RGS2, RIPK3, RNASE7, RNF19A, ROBO1, RPL31, RPS7, RRAS2, RSAD2, RTN4RL2 (PMID 29505797)
- RTP4, S100A16, SAMD9, SAMHD1, SCARA3, SEC11C, SEMA3D, SERPINB11, SERPINE2, SERPING1, SFN, SGK1, SH2B3, SH3BP1, SHFL, SIX4, SLC15A2, SLC15A3, SLC2A8, SLC36A4, SLC38A6, SLC66A3, SLC6A9, SLC7A2, SLC7A4, SMARCA5, SNAI2, SP140L, SPRR1B, SPRR3, SRGN, STARD4, STING1, STS, TAF1A, TAFA3, TAP1, TBC1D2, TBX18, TCEAL7, TENT5A, TFPI, TFPT, TGFA, TLR3, TMEM144, TMEM14C, TNF, TNFAIP3, TNFSF13B, TRANK1, TRAPPC5, TRIB1, TRIM21, TRIM25, TRIM38, TRIM5, TRIP6, TYMP, UBE2L6, UBXN2B, UPK2, UPK3BL1, UPP1, USP18, USP28, VGF, VIT, VSIG10L, WNT7A, XAF1, ZC3HAV1L, ZFP36L2, ZNF286A, ZNF484, ZNF580, ZNF670, ZNF684, ZNF879 (PMID 29505797)
- ABHD18, ADAMTS20, AK4, ALKBH5, ANKRD1, BHLHE40, BHLHE41, BNIP3, CA3, CASP7, CCDC184, CHL1, CLDN14, CMKLR1, COL11A1, CYP4F22, DDIT4, DST, EGLN1, ETV5, FAM162A, FGF11, FILIP1, H4C3, HELZ, HERC3, HIVEP2, HK2, HMBOX1, HMGCS1, ITM2A, JAKMIP3, KCNH1, KCTD12, KDM3A, KDM4B, KDM7A, L1CAM, LANCL3, LMLN, LNPK, LOX, LRRC4C, LRRC58, MAP3K1, MAST4, MEOX2, MGARP, MT2A, NAMPT, NRN1, P4HA1, P4HA2, PDK3, PFKFB4, PPP1R3C, PRRG1, PTPRB, PTX3, RAB2B, RAB6B, RIGI, RIMKLA, RIOK3, RORA, SAMD12, SAP30, SH3RF3, SLC16A3, SLC25A36, SLC2A1, SLFN5, SOX9, SPAG4, STC1, TMEM178B, TMEM45A, TMEM74B, TNIP1, UPRT, ZNF292, ZNF395, ZSWIM5 (PMID 27614199)

Tributyltin results in increased expression of mRNA:
- A4GALT, ABLIM1, ADAP2, ADIRF, AGXT, AKR1C3, ALDH4A1, AMOT, AMPD3, ANGPTL4, AOC1, ARHGAP22, ARHGEF10L, ARMC9, ARNT, ART5, ASAP3, ATP1B1, B4GALT6, BBOX1, BCL3, BICC1, BIK, BMF, CACNA2D1, CAPN6, CASTOR2, CCDC141, CCDC88A, CD24, CD36, CDH2, CDKN2B, CDKN2C, CERK, CLCN5, CLIP2, CNDP2, CNPY4, COA1, CRIP1, CRY1, CSAD, CSF1R, CTTNBP2, CXADR, CYP1A1, CYP1B1, DACT1, DAG1, DHRS13, DIO2, DIPK1A, DIRAS3, DLX5, DLX6, DNAJB13, DNAJC1, DTNB, EDIL3, EFNA5, EHBP1, ELOVL4, EPB41L3, EPHA4, EPHX1, EPS8, ERP27, ERVMER34-1, ESAM, EVL, EXO1, EYA1, FBN1, FBXL13, FGFR1, FLOT2, FLYWCH2, FOXO4, FOXP3, FRAS1, FREM2, FURIN, FXYD3, FYB1, FZD3, GAB2, GALNT1, GARIN4, GATA2, GFPT2, GJA1, GMCL1, GMPR, GPSM2, GRAMD2A, GRAMD4, HAPLN3, HEG1, HINT3, HOMER1, HSD17B2, ID4, IDH2, IFT122, IGF1R, INPP5B, IQCE, IQGAP3, ISM2, ITGA5, ITGB5, ITGB8, JAK1, KANK1, KAT14, KCNMB4, KLF10, KLF9, KLHL29, KLHL3, LAMB1, LBH, LCLAT1, LHFPL1, LIN7A, LOX, LOXL1, LRRC32, LYST, MAMDC2, MATN2, MBNL3, MEIS3, MFAP5, MGST1, MICAL3, MME, MOXD1, MPP7, MYCL, MYOZ1, NAAA, NAPEPLD, NCAM1, NCCRP1, NID2, NLRP2, NPNT, NR3C2 (PMID 29505797)
- NRK, ORAI3, ORC1, OSMR, OXGR1, PARP1, PBX3, PHLDB2, PIM1, PLB1, PLEKHG1, PLPP1, PLS1, PON3, PPM1H, PRKAG2, PRKD3, PRMT7, PRPS1, PRSS12, PTGER3, PTGIS, RALGPS2, RASSF6, RCAN3, RCBTB2, RDH10, RHEX, RPS6KA5, S100P, SASH1, SCAI, SCD, SCNN1B, SIPA1L2, SLC12A2, SLC17A8, SLC22A17, SLC29A1, SLC29A3, SLC2A10, SLC35E3, SLC45A3, SLC52A1, SLC6A4, SLIT2, SMARCA2, SMPD1, SMTN, SNAP91, SPTLC3, STARD13, STK39, SVEP1, TACC2, TCTN2, TFPI2, TIPARP, TMC7, TMEM184A, TMEM234, TMEM266, TMT1A, TNFSF10, TNNC1, TPK1, TRIM60, TRIM63, TRPV6, TSC22D3, TTC7A, UBE4B, USP13, VSIG2, VSIR, ZBED2, ZNF235, ZNF704 (PMID 29505797)
- ABCA1, ACSL3, ARHGAP36, BMP4, CCKBR, CER1, CYP26A1, DUSP2, EGR1, EGR3, EPB41L4A, FAM78B, FHL2, FOS, FOSB, GATA4, HOXB2, LEFTY1, LEFTY2, MDK, MPV17L2, NFE2, NODAL, OBI1, P3H2, PTGDR2, SEMA3C, SLC25A20, TMEM37, TMEM63A, TMEM88, TOMM5, TRIM22, TSPAN18, TTYH1, ZEB2 (PMID 27614199)
